QIN_0.5HPT/DRY-POLLEN_UP
Arabidopsis thaliana, PlantGSEA

Up-regulated in 0.5hPT v dry pollen (Table S10 PubmedID:19714218)

Collection: Literature

Genes (13):
AGL49, ABCB9, AT1G76640, AT4G30490, AT4G12980, BGLU12, AT5G04760, PMZ, AT2G37540, AGD11, PUB22, AT1G74450, BGLU14
